Organism: Rattus norvegicus
Source: miRTarBase
Content: experimentally tested microRNA to target interactions; genes are those of the organism named

Repressed targets with strong evidence (1):
- Bmpr2 (bone morphogenetic protein receptor type 2): Luciferase reporter assay (site ACCCUCCUUCUUGUUAACGGGUA, ACCCUCCUUCUUGUUACGATCCA); PMID 27177866

microRNA: rno-miR-99a-5p
